Comprehensive Genomic and Immunohistochemical Profiling to Predict Prognosis and Recurrence in Fertility-Sparing Therapy Based on Progesterone for Endometrial Carcinoma
Comprehensive Genomic and Immunohistochemical Profiling to Predict Prognosis and Recurrence in Fertility-Sparing Therapy Based on Progesterone for Endometrial Carcinoma. Lin Yang, et al. Technol Cancer Res Treat. 2025;24(NA). PMC12205195, F14

Adipocytokine Signaling Pathway

Candidate Homo sapiens genes, from OCR of the figure and alias matching: MTOR, TRADD, TRAF2, SOCS3, LEP, LEPR, STAT3, POMC, AGRP, NPY, PPARA
